Organism: Rhizobiales
Source: RegPrecise 3
Regulator type: Transcription factor
Regulation mode: activator
Genomes: Mesorhizobium loti MAFF303099 (1 genes); Rhizobium sp. NGR234 (1 genes); Brucella melitensis 16M (1 genes); Xanthobacter autotrophicus Py2 (2 genes); Agrobacterium tumefaciens str. C58 (Cereon) (4 genes); Rhizobium leguminosarum bv. viciae 3841 (1 genes); Rhodopseudomonas palustris CGA009 (1 genes); Mesorhizobium sp. BNC1 (7 genes); Sinorhizobium meliloti 1021 (1 genes); Bradyrhizobium sp. BTAi1 (1 genes); Nitrobacter winogradskyi Nb-255 (1 genes); Rhizobium etli CFN 42 (1 genes); Azorhizobium caulinodans ORS 571 (1 genes)
Most common sites: CTCCTCTAGTGACTAGAGTAT, CACCTCTAGTCGCTAGAGGAT, AAGCTCTAGTGACTAGAGCAA, TAGCTCTAGTCGCTAGAGGTT, CTCCTCTAGTTACTAGAGGAT, TATCTCCAGTCTCTAGAGATA

Regulated gene orthologs, most conserved first:
- cadA (Lead, cadmium, zinc and mercury transporting ATPase (EC 3.6.3.3)): 13 of 13 genomes (mll2475, NGR_c34490, BMEI0053, Xaut_3978, Atu0843, RL4262, RPA3260, Meso_2849, SMc04128, BBta_7421, Nwi_3134, RHE_CH03719, AZC_1456)
- czcD (Co/Zn/Cd efflux protein): 2 of 13 genomes (Atu0891, Meso_4214)
- PF02583 (hypothetical protein): 1 of 13 genomes (Atu0890)
- PF00501 (Coenzyme F390 synthetase): 1 of 13 genomes (Meso_4216)
- cadR2 (Cadmium resistance transcriptional regulator, MerR family): 1 of 13 genomes (Meso_4426)
- cadA2 (Lead, cadmium, zinc and mercury transporting ATPase (EC 3.6.3.3)): 1 of 13 genomes (Meso_4129)

Regulog: CadR-PbrR - Rhizobiales
Biological process: Lead resistance; Cadmium resistance
Effector: Lead ion, (Pb2+); Cadmium, ion (Cd2+)
Regulator family: MerR
